Beneficial effects of increased-based therapy
Incretin-Based Therapies for Diabetic Complications: Basic Mechanisms and Clinical Evidence. Daiji Kawanami, et al. Int J Mol Sci. 2016 Aug;17(8):1223. PMC5000621, F1

Mechanisms of beneficial effects of increased-based therapy. Dipeptidyl peptidase (DPP)-4 inhibition increases active glucagon-like peptide-1 (GLP-1) levels and GLP-1 signaling through its receptor. DPP-4 inhibition also inhibits degradation of its substrates other than GLP-1 (e.g., stromal-derived factor 1α (SDF-1α)), thereby activating incretin-independent signaling. GLP-1 inhibits inflammation and oxidative stress by downregulating inflammatory cytokine production (e.g., IL-1β, TNF-α), NF-κB, Rho-kinase activation, and the glycation end-products (AGE) pathway. GLP-1 inhibits apoptosis by decreasing the ratio of BAX/Bcl-2, which are a pro-apoptotic protein and an anti-apoptotic protein. The beneficial effects are also exerted via glucose-lowering by GLP-1.

Possible Homo sapiens genes, matched automatically to the figure's text: BAX, NOX3, CYBA, NFKB1, CXCL12, NOX5, NOX1, DUOX2, NCF1, DUOX1, CYBB, RAC1, NOX4, NCF4, NCF2
